ASAH2, N-acylsphingosine amidohydrolase (non-lysosomal ceramidase) 2 (Macaca mulatta)

Lipid-related gene in the LIPID MAPS Proteome Database (LMP013834). Gene ID 703913. UniProt F7ESF6.

Alternate names: N-acylsphingosine amidohydrolase (non-lysosomal ceramidase) 2;
Map Location: chromosome:9
KEGG pathways: Metabolic pathways; Sphingolipid metabolism; Sphingosine biosynthesis
GO function: ceramidase activity (IEA)
GO component: membrane (IEA); mitochondrion (IEA)
Domains: Neutral/alkaline nonlysosomal ceramidase